Caption: NF‐κB pathway modulates tumor microenvironment. The NF‐κB signaling pathway is tightly correlated to the various components of the tumor microenvironment. NF‐κB can not only drive the expression of chemokines in stromal cells, tumor cells, and immune cells in the tumor microenvironment but can also be activated in each cell to transcriptionally enhance the expression of cytokines and promote tumor proliferation and metastasis
Paper: NF‐κB signaling in inflammation and cancer. Tao Zhang, et al. MedComm (2020). 2021 Dec;2(4):618-653. PMC8706767, F4
Pathway figure: NF‐KB signaling in inflammation and cancer
